MNXR145327: Acyl-[acyl-carrier-protein]:malonyl-[acyl-carrier-protein] C-acyltransferase (decarboxylating)

Reaction: CO2 + acetoacetyl-[acp] + ACP = Acetyl-ACP + Malonyl-acyl-carrierprotein-
Not balanced or not checked.
Compounds:
- CO2 (MNXM13; chebi:16526), CO2, charge 0, SMILES O=C=O
- acetoacetyl-[acp] (MNXM727386; chebi:2393), C4H5O2S*, charge 0, SMILES [*]SC(=O)CC(C)=O
- ACP (MNXM740696; seedM:cpd11493)
- Acetyl-ACP (MNXM727677; seedM:cpd11494)
- Malonyl-acyl-carrierprotein- (MNXM731940; seedM:cpd11492)
EC numbers: 2.3.1.179 (beta-ketoacyl-[acyl-carrier-protein] synthase II); 2.3.1.180 (beta-ketoacyl-[acyl-carrier-protein] synthase III); 2.3.1.41 (beta-ketoacyl-[acyl-carrier-protein] synthase I); 2.3.1.85 (fatty-acid synthase system); 2.3.1.86 (fatty-acyl-CoA synthase system)

The same reaction in each source database:
- ModelSEED rxn05347 (Acyl-[acyl-carrier-protein]:malonyl-[acyl-carrier-protein] C-acyltransferase (decarboxylating); 3-oxoacyl-[acyl-carrier-protein] synthase III, beta-ketoacyl-ACP synthase III / 3-ketoacyl-acyl carrier protein synthase III (KAS III); 3-oxoacyl-[acyl-carrier-protein] synthase homolog; 3oxoacyl-acp synthase (c4:0); Acyl-[acyl-carrier-protein]:malonyl-[acyl-carrier-protein]; C-acyltransferase (decarboxylating); R04355; acetoacetyl-[acyl-carrier protein] synthase; b-ketoacyl synthase; beta-ketoacyl-ACP synthase; beta-ketoacyl-ACPsynthase): Malonyl-acyl-carrierprotein- + Acetyl-ACP = CO2 + Acetoacetyl-ACP + ACP
- ModelSEED rxn30094 (3-oxoacyl-[acyl-carrier-protein] synthase homolog; 3-oxoacyl-[acyl-carrier-protein] synthase III, beta-ketoacyl-ACP synthase III / 3-ketoacyl-acyl carrier protein synthase III (KAS III); 3oxoacyl-acp synthase (c4:0); Acyl-[acyl-carrier-protein]:malonyl-[acyl-carrier-protein]; Acyl-[acyl-carrier-protein]:malonyl-[acyl-carrier-protein] C-acyltransferase (decarboxylating); C-acyltransferase (decarboxylating); CEM1_1; acetoacetyl-[acyl-carrier protein] synthase; b-ketoacyl synthase; beta-ketoacyl-ACP synthase; beta-ketoacyl-ACPsynthase): Malonyl-acyl-carrierprotein- + Acetyl-ACP = CO2 + Acetoacetyl-ACP + ACP
- ModelSEED rxn31252 (3-oxoacyl-[acyl-carrier-protein] synthase III, chloroplast / beta-ketoacyl-ACP synthase III / 3-ketoacyl-acyl carrier protein synthase III (KAS III); 3-oxoacyl-[acyl-carrier-protein] synthase III, beta-ketoacyl-ACP synthase III / 3-ketoacyl-acyl carrier protein synthase III (KAS III); 3-oxoacyl-[acyl-carrier-protein] synthase homolog; 3oxoacyl-acp synthase (c4:0); Acyl-[acyl-carrier-protein]:malonyl-[acyl-carrier-protein]; Acyl-[acyl-carrier-protein]:malonyl-[acyl-carrier-protein] C-acyltransferase (decarboxylating); C-acyltransferase (decarboxylating); R_R04355_p; acetoacetyl-[acyl-carrier protein] synthase; b-ketoacyl synthase; beta-ketoacyl-ACP synthase; beta-ketoacyl-ACPsynthase): Malonyl-acyl-carrierprotein- + Acetyl-ACP = CO2 + Acetoacetyl-ACP + ACP
- ModelSEED rxn37965 (acetoacetyl-[acyl-carrier protein] synthase; 3-OXOACYL-ACP-SYNTH-BASE-RXN.e; 3-oxoacyl-[acyl-carrier-protein] synthase III, beta-ketoacyl-ACP synthase III / 3-ketoacyl-acyl carrier protein synthase III (KAS III); 3-oxoacyl-[acyl-carrier-protein] synthase homolog; 3oxoacyl-acp synthase (c4:0); Acyl-[acyl-carrier-protein]:malonyl-[acyl-carrier-protein]; Acyl-[acyl-carrier-protein]:malonyl-[acyl-carrier-protein] C-acyltransferase (decarboxylating); C-acyltransferase (decarboxylating); b-ketoacyl synthase; beta-ketoacyl-ACP synthase; beta-ketoacyl-ACPsynthase): Malonyl-acyl-carrierprotein- + Acetyl-ACP = CO2 + Acetoacetyl-ACP + ACP
